Automatic matches of the figure's words to Homo sapiens gene names (unchecked): ODC1, DAO, MPO

Caption: Prolific nicotine production in the genus Nicotiana evolved from stepwise duplications of two primary metabolic pathways. (A) Metabolic organization (brightly colored and dashed line outlined branches) and evolution of Nicotiana-specific nicotine biosynthesis via pathway and single gene duplications. Light green and light blue branches on the side indicate the two ancient gene modules with housekeeping functions in plants for the biosynthesis of the NAD cofactor and metabolism of polyamines. Different gene duplication types are indicated by arrows, annotated as follows: NSD, Nicotiana-specific duplications; WGT, whole-genome triplication in Solanaceae; pWGT, gene duplication occurring before WGT. Phylogenetic analyses are presented in . Nicotiana QS (quinolinate synthase) and A622 did not duplicate but experienced an increase in root expression compared with their tomato homologs (). (B) Phylogenomic analysis of grape, tomato, and N. attenuata gene sets highlighting the gradual assembly of the nicotine biosynthetic pathway. Duplication patterns of ODC, PMT, and MPO support the ancient origin of the ornithine-derived N-methyl-Δ1-pyrrolinium, which is notably used as a building block for the biosynthesis of tropane alkaloids in Solanum. AO, aspartate oxidase; BBL, berberine bridge enzyme-like; DAO, diamine oxidase; MPO, N-methylputrescine oxidase; ODC, ornithine decarboxylase; PMT, putrescine methyltransferase; SPDS, spermidine synthase.
Paper: Wild tobacco genomes reveal the evolution of nicotine biosynthesis. Shuqing Xu, et al. Proc Natl Acad Sci U S A. 2017 Jun 6;114(23):6133-6138. PMC5468653, Fig. 3
Pathway figure: Prolific nicotine production in the genus Nicotiana evolved from stepwise duplications of two primary metabolic pathways
